Reactions of EC class 3.5.5 outside named pathways (BKMS-react)

1. 4-chlorophenylacetonitrile + 2 H2O = 4-chlorophenylacetate + NH3
   enzyme: Arylacetonitrilase (EC 3.5.5.5)
   note: natural substrates
   ids: KEGG R04140; MetaCyc 3.5.5.5-RXN; BRENDA BR3290
2. acetamide + H2O = acetic acid + NH3
   enzyme: nitrilase (EC 3.5.5.1)
   note: natural substrates
   ids: KEGG R00321; MetaCyc RXN-14728; SABIO-RK 808; BRENDA BS140504
3. 3-phenylpropionitrile + H2O = 3-phenylpropanoate + ammonium
   enzyme: cyanoalanine nitrilase (EC 3.5.5.4); Arylacetonitrilase (EC 3.5.5.5); Aliphatic nitrilase (EC 3.5.5.7); nitrilase (EC 3.5.5.1)
   note: natural substrates
   ids: MetaCyc RXN-18229; BRENDA BS18109
4. beta-Alanine + Ammonia <=> 3-Aminopropiononitrile + 2 H2O
   enzyme: nitrilase (EC 3.5.5.1); Arylacetonitrilase (EC 3.5.5.5); Aliphatic nitrilase (EC 3.5.5.7)
   note: two-step reaction   enzyme not yet characterized (nitrilase or nitrile hydratase + amidase); natural substrates
   ids: KEGG R00917; BRENDA BS395704
5. 2-hydroxy-2-methylpropanenitrile + H2O = 2-hydroxy-2-methylpropanoate + ammonium
   enzyme: nitrilase (EC 3.5.5.1)
   note: natural substrates
   ids: MetaCyc RXN-17607
6. 2-acetyloxy-2-methylphenylacetonitrile + 2 H2O = 2-acetyloxy-2-methylphenylacetic acid + NH3
   enzyme: Arylacetonitrilase (EC 3.5.5.5)
   note: natural substrates
   ids: BRENDA BS419247
7. 2-amino-4-methylbenzonitrile + 2 H2O = 2-amino-4-methylbenzoic acid + NH3
   enzyme: nitrilase (EC 3.5.5.1)
   note: natural substrates
   ids: BRENDA BS419248
8. 2-amino-6-chloro-benzonitrile + 2 H2O = 2-amino-6-chloro-benzoic acid + NH3
   enzyme: nitrilase (EC 3.5.5.1)
   note: natural substrates
   ids: BRENDA BS419250
9. 4-methoxy-2-nitrobenzonitrile + 2 H2O = 4-methoxy-2-nitrobenzoic acid + NH3
   enzyme: nitrilase (EC 3.5.5.1)
   note: natural substrates
   ids: BRENDA BS419295
10. 3-furonitrile + 2 H2O = furan 3-carboxylic acid + NH3
   enzyme: nitrilase (EC 3.5.5.1)
   note: natural substrates
   ids: BRENDA BS419275
11. mandelonitrile + 2 H2O = mandelic acid + NH3
   enzyme: Arylacetonitrilase (EC 3.5.5.5); Aliphatic nitrilase (EC 3.5.5.7); nitrilase (EC 3.5.5.1)
   note: natural substrates
   ids: BRENDA BS18107
12. 2-amino-5-chloro-benzonitrile + 2 H2O = 2-amino-5-chloro-benzoic acid + NH3
   enzyme: nitrilase (EC 3.5.5.1)
   note: natural substrates
   ids: BRENDA BS419249
13. mandelonitrile + 2 H2O = (R)-mandelic acid + NH3
   enzyme: Arylacetonitrilase (EC 3.5.5.5); nitrilase (EC 3.5.5.1)
   note: natural substrates
   ids: BRENDA BS385125
14. 3-cyanopyridine + 2 H2O = nicotinic acid + NH3
   enzyme: nitrilase (EC 3.5.5.1); Arylacetonitrilase (EC 3.5.5.5); Aliphatic nitrilase (EC 3.5.5.7)
   note: natural substrates
   ids: BRENDA BS141122
15. 2-methyl-2-phenylpropionitrile + 2 H2O = 2-methyl-2-phenylpropionic acid + NH3
   enzyme: nitrilase (EC 3.5.5.1); Arylacetonitrilase (EC 3.5.5.5)
   note: natural substrates
   ids: BRENDA BS419262
16. 4,5-dimethoxybenzonitrile + 2 H2O = 4,5-dimethoxybenzoic acid + NH3
   enzyme: nitrilase (EC 3.5.5.1)
   note: natural substrates
   ids: BRENDA BS419283
17. 3,4,5-trimethoxybenzonitrile + 2 H2O = 3,4,5-trimethoxybenzoic acid + NH3
   enzyme: nitrilase (EC 3.5.5.1)
   note: natural substrates
   ids: BRENDA BS419270
18. 2-aminobenzonitrile + 2 H2O = 2-aminobenzoic acid + NH3
   enzyme: nitrilase (EC 3.5.5.1)
   note: natural substrates
   ids: BRENDA BS419251
19. 4-methoxybenzonitrile + 2 H2O = 4-methoxybenzoic acid + NH3
   enzyme: nitrilase (EC 3.5.5.1)
   note: natural substrates
   ids: BRENDA BS419296